EC 3.1.1.84: cocaine esterase (BRENDA) (part 1 of 2)
KEGG pathways: Biosynthesis of secondary metabolites; Tropane, piperidine and pyridine alkaloid biosynthesis

Protein in Rhodococcus sp.: cocE (Q9L9D7) [Turner 2002, Larsen 2002, Ko 2009, Gao 2009, Bresler 2000, Liu 2003, Collins 2009, Brim 2010, Narasimhan 2010, Fang 2014, Lee 2012]; studied in [Narasimhan 2011, Brim 2012]
Reaction and mechanism in Rhodococcus sp.: cocaine + H2O = ecgonine methyl ester + benzoate (the entire hydrolysis reaction consists of four reaction steps, including the nucleophilic attack on the carbonyl carbon of benzoyl ester group by the hydroxyl group of Ser117, dissociation of benzoyl ester group, nucleophilic attack on the carbonyl carbon of benzoyl ester group by water, and finally dissociation between the (-)-cocaine benzoyl group and Ser117 of CocE. The third reaction step involving the nucleophilic attack of a water molecule is rate-determining) [Liu 2003]
Natural substrates and products in Rhodococcus sp.: cocaine + H2O -> ecgonine methyl ester + benzoate [Turner 2002, Fang 2014, Brim 2012, Lee 2012]; cocaine + H2O -> ecgonine methyl ester + benzoate (CocE is the most efficient native enzyme for metabolizing the naturally occurring cocaine) [Gao 2009]; (-)-cocaine + H2O -> ecgonine methyl ester + benzoate [Liu 2003]
Substrates and products in Rhodococcus sp.: cocaethylene + H2O -> ? (cocaethylene is a more potent cocaine metabolite, observed in patients who concurrently abuse cocaine and alcohol) [Turner 2002]; cocaine + H2O -> ecgonine methyl ester + benzoate (the bacterial cocaine esterase, cocE, hydrolyzes cocaine faster than any other reported cocaine esterase) [Turner 2002]; cocaine + H2O -> ecgonine methyl ester + benzoate [Gao 2009, Bresler 2000, Brim 2010, Narasimhan 2011, Narasimhan 2010]; the cocaine esterase displays low levels of activity with 20 mM atropine, a structurally related tropane alkaloid; products: (not stated) [Bresler 2000]; (-)-cocaine + H2O -> ecgonine methyl ester + benzoate ((-)-cocaine is the naturally occurring enantiomer. The entire hydrolysis reaction consists of four reaction steps, including the nucleophilic attack on the carbonyl carbon of benzoyl ester group by the hydroxyl group of Ser117, dissociation of benzoyl ester group, nucleophilic attack on the carbonyl carbon of benzoyl ester group by water, and finally dissociation between the (-)-cocaine benzoyl group and Ser117 of CocE. The third reaction step involving the nucleophilic attack of a water molecule is rate-determining) [Liu 2003]
KM in Rhodococcus sp.: 0.00027 mM for cocaine (pH 7.4, mutant enzyme Q55E) [Turner 2002]; 0.00064 mM for cocaine (pH 7.4, wild-type enzyme) [Turner 2002]; 0.00075 mM for cocaine (pH 7.4, mutant enzyme Q55A) [Turner 2002]; 0.0012 mM for cocaine (pH 7.4, mutant enzyme L407A) [Turner 2002]; 0.0016 mM for cocaethylene (pH 7.4, wild-type enzyme) [Turner 2002]; 0.0036 mM for cocaine (pH 7.4, mutant enzyme W166A) [Turner 2002]; 0.0051 mM for cocaine (pH 7.4, mutant enzyme F408A) [Turner 2002]; 0.0096 mM for cocaine (pH 7.4, mutant enzyme F261A) [Turner 2002]; 0.046 mM for cocaine (pH 7.4, mutant enzyme S117C) [Turner 2002]; 0.051 mM for cocaine (pH 7.4, mutant enzyme W151A) [Turner 2002]; 0.015 mM for cocaine (ph 7.4, 37°C, mutant enzyme G173Q) [Gao 2009]; 0.021 mM for cocaine (pH 7.4, 37°C, wild-type enzyme) [Gao 2009]; 0.024 mM for cocaine (ph 7.4, 37°C, mutant enzyme T172R) [Gao 2009]; 0.024 mM for cocaine (ph 7.4, 37°C, mutant enzyme T172R/G173Q) [Gao 2009]; 0.0072 mM for cocaine (wild type enzyme, without preincubation, at pH 7.4 and 37°C) [Brim 2010]; 0.0073 mM for cocaine (wild type enzyme, after 24 h preincubation at 37°C, at pH 7.4 and 37°C) [Brim 2010]; 0.0229 mM for cocaine (mutant enzyme L169K/G173Q, after 24 h preincubation at 37°C, at pH 7.4 and 37°C) [Brim 2010]; 0.0303 mM for cocaine (mutant enzyme L169K/G173Q, without preincubation, at pH 7.4 and 37°C) [Brim 2010]; 0.0057 mM for cocaine (wild type enzyme, pH not specified in the publication, 37°C) [Narasimhan 2011]; 0.019 mM for cocaine (pegylated mutant enzyme T172R/G173Q, pH not specified in the publication, 37°C) [Narasimhan 2011]; 0.021 mM for cocaine (mutant enzyme G4C/S10C, pH not specified in the publication, 37°C) [Narasimhan 2011]; 0.026 mM for cocaine (mutant enzyme T172R/G173Q, pH not specified in the publication, 37°C) [Narasimhan 2011]; 0.0037 mM for cocaine (mutant enzyme G173Q, at pH 7.4 and 37°C) [Narasimhan 2010]; 0.0057 mM for cocaine (wild type enzyme, at pH 7.4 and 37°C) [Narasimhan 2010]; 0.017 mM for cocaine (mutant enzyme T172R, at pH 7.4 and 37°C) [Narasimhan 2010]; 0.017 mM for cocaine (mutant enzyme T172R/G13Q, at pH 7.4 and 37°C) [Narasimhan 2010]; 0.044 mM for cocaine (mutant enzyme L169K, at pH 7.4 and 37°C) [Narasimhan 2010]; 0.0015 mM for cocaine (mutant enzyme T172R/G173Q/L196C/I301C, at 37°C, pH not specified in the publication) [Fang 2014]; 0.0021 mM for cocaine (mutant enzyme T172R/G173Q/G4C/S10C, at 37°C, pH not specified in the publication) [Fang 2014]; 0.0029 mM for cocaine (mutant enzyme T172R/G173Q, at 37°C, pH not specified in the publication) [Fang 2014]
KM in Rhodococcus sp.: 0.0288 mM for cocaine (wild type enzyme, at pH 7.4 and 37°C) [Lee 2012]; 0.0305 mM for cocaine (mutant enzyme LMWP-S-S-T172R/G173Q, at pH 7.4 and 37°C) [Lee 2012]; 0.0306 mM for cocaine (mutant enzyme T172R/G173Q -YGRKKRRQRRR, at pH 7.4 and 37°C) [Lee 2012]; 0.0396 mM for cocaine (mutant enzyme YGRKKRRQRRR-T172R/G173Q, at pH 7.4 and 37°C) [Lee 2012]; 0.0415 mM for cocaine (mutant enzyme T172R/G173Q -LMWP, at pH 7.4 and 37°C) [Lee 2012]; 0.049 mM for cocaine (mutant enzyme LMWP-T172R/G173Q, at pH 7.4 and 37°C) [Lee 2012]
kcat in Rhodococcus sp.: 0.046 s-1 for cocaine (pH 7.4, mutant enzyme S117C) [Turner 2002]; 0.057 s-1 for cocaine (pH 7.4, mutant enzyme F408A) [Turner 2002]; 0.067 s-1 for cocaine (pH 7.4, mutant enzyme L407A) [Turner 2002]; 0.1 s-1 for cocaine (pH 7.4, mutant enzyme W151A) [Turner 2002]; 0.27 s-1 for cocaine (pH 7.4, mutant enzyme F261A) [Turner 2002]; 0.27 s-1 for cocaine (pH 7.4, mutant enzyme W166A) [Turner 2002]; 0.55 s-1 for cocaine (pH 7.4, mutant enzyme Q55E) [Turner 2002]; 1.7 s-1 for cocaine (pH 7.4, mutant enzyme Q55A) [Turner 2002]; 7.8 s-1 for cocaine (pH 7.4, wild-type enzyme) [Turner 2002]; 9.4 s-1 for cocaethylene (pH 7.4, wild-type enzyme) [Turner 2002]; 2247 s-1 for cocaine (ph 7.4, 37°C, mutant enzyme T172R/G173Q) [Gao 2009]; 2323 s-1 for cocaine (pH 7.4, 37°C, wild-type enzyme) [Gao 2009]; 2384 s-1 for cocaine (ph 7.4, 37°C, mutant enzyme G173Q) [Gao 2009]; 2502 s-1 for cocaine (ph 7.4, 37°C, mutant enzyme T172R) [Gao 2009]; 40.1 s-1 for cocaine (pegylated mutant enzyme T172R/G173Q, pH not specified in the publication, 37°C) [Narasimhan 2011]; 49.9 s-1 for cocaine (mutant enzyme G4C/S10C, pH not specified in the publication, 37°C) [Narasimhan 2011]; 51.4 s-1 for cocaine (wild type enzyme, pH not specified in the publication, 37°C) [Narasimhan 2011]; 56.6 s-1 for cocaine (mutant enzyme T172R/G173Q, pH not specified in the publication, 37°C) [Narasimhan 2011]; 36.1 s-1 for cocaine (mutant enzyme G173Q, at pH 7.4 and 37°C) [Narasimhan 2010]; 50.9 s-1 for cocaine (mutant enzyme T172R, at pH 7.4 and 37°C) [Narasimhan 2010]; 51.4 s-1 for cocaine (wild type enzyme, at pH 7.4 and 37°C) [Narasimhan 2010]; 53.4 s-1 for cocaine (mutant enzyme T172R/G13Q, at pH 7.4 and 37°C) [Narasimhan 2010]; 80.1 s-1 for cocaine (mutant enzyme L169K, at pH 7.4 and 37°C) [Narasimhan 2010]; 39 s-1 for cocaine (mutant enzyme T172R/G173Q/G4C/S10C, at 37°C, pH not specified in the publication) [Fang 2014]; 43.3 s-1 for cocaine (mutant enzyme T172R/G173Q, at 37°C, pH not specified in the publication) [Fang 2014]; 57.7 s-1 for cocaine (mutant enzyme T172R/G173Q/L196C/I301C, at 37°C, pH not specified in the publication) [Fang 2014]; 31.45 s-1 for cocaine (mutant enzyme T172R/G173Q -YGRKKRRQRRR, at pH 7.4 and 37°C) [Lee 2012]; 32.62 s-1 for cocaine (mutant enzyme YGRKKRRQRRR-T172R/G173Q, at pH 7.4 and 37°C) [Lee 2012]; 34.42 s-1 for cocaine (mutant enzyme LMWP-T172R/G173Q, at pH 7.4 and 37°C) [Lee 2012]; 35.17 s-1 for cocaine (mutant enzyme T172R/G173Q -LMWP, at pH 7.4 and 37°C) [Lee 2012]
kcat in Rhodococcus sp.: 39.17 s-1 for cocaine (mutant enzyme LMWP-S-S-T172R/G173Q, at pH 7.4 and 37°C) [Lee 2012]; 44.85 s-1 for cocaine (wild type enzyme, at pH 7.4 and 37°C) [Lee 2012]
kcat/KM in Rhodococcus sp.: 2110 mM-1 s-1 for cocaine (pegylated mutant enzyme T172R/G173Q, pH not specified in the publication, 37°C) [Narasimhan 2011]; 2120 mM-1 s-1 for cocaine (mutant enzyme T172R/G173Q, pH not specified in the publication, 37°C) [Narasimhan 2011]; 2380 mM-1 s-1 for cocaine (mutant enzyme G4C/S10C, pH not specified in the publication, 37°C) [Narasimhan 2011]; 8990 mM-1 s-1 for cocaine (wild type enzyme, pH not specified in the publication, 37°C) [Narasimhan 2011]; 1840 mM-1 s-1 for cocaine (mutant enzyme L169K, at pH 7.4 and 37°C) [Narasimhan 2010]; 3060 mM-1 s-1 for cocaine (mutant enzyme T172R, at pH 7.4 and 37°C) [Narasimhan 2010]; 3180 mM-1 s-1 for cocaine (mutant enzyme T172R/G13Q, at pH 7.4 and 37°C) [Narasimhan 2010]; 8990 mM-1 s-1 for cocaine (wild type enzyme, at pH 7.4 and 37°C) [Narasimhan 2010]; 9880 mM-1 s-1 for cocaine (mutant enzyme G173Q, at pH 7.4 and 37°C) [Narasimhan 2010]; 15330 mM-1 s-1 for cocaine (mutant enzyme T172R/G173Q, at 37°C, pH not specified in the publication) [Fang 2014]; 18330 mM-1 s-1 for cocaine (mutant enzyme T172R/G173Q/G4C/S10C, at 37°C, pH not specified in the publication) [Fang 2014]; 38330 mM-1 s-1 for cocaine (mutant enzyme T172R/G173Q/L196C/I301C, at 37°C, pH not specified in the publication) [Fang 2014]; 702 mM-1 s-1 for cocaine (mutant enzyme LMWP-T172R/G173Q, at pH 7.4 and 37°C) [Lee 2012]; 823 mM-1 s-1 for cocaine (mutant enzyme YGRKKRRQRRR-T172R/G173Q, at pH 7.4 and 37°C) [Lee 2012]; 847 mM-1 s-1 for cocaine (mutant enzyme T172R/G173Q -LMWP, at pH 7.4 and 37°C) [Lee 2012]; 1028 mM-1 s-1 for cocaine (mutant enzyme T172R/G173Q -YGRKKRRQRRR, at pH 7.4 and 37°C) [Lee 2012]; 1283 mM-1 s-1 for cocaine (mutant enzyme LMWP-S-S-T172R/G173Q, at pH 7.4 and 37°C) [Lee 2012]; 1560 mM-1 s-1 for cocaine (wild type enzyme, at pH 7.4 and 37°C) [Lee 2012]
Source tissue in Rhodococcus sp.: culture condition:cocaine-grown cell Rhodococcus sp. MB1 is capable of utilizing cocaine as a sole source of carbon and nitrogen for growth Rhodococcus sp. [Bresler 2000]
Variants in Rhodococcus sp.: D259N (mutation results in more than 1500fold decrease in kcat) [Turner 2002]; F261A (mutant catalyzed the hydrolysis of cocaine with a 29fold lower kcat and 15fold higher KM) [Turner 2002]; F408A (mutant has 8fold increased KM and more than 100fold decrease in kcat) [Turner 2002]; H287A (mutation results in more than 1500fold decrease in kcat) [Turner 2002]; L407A (mutant has 2fold increased KM and more than 100fold decrease in kcat) [Turner 2002]; L407A/F408A (attempts to express the L407A/F408A double mutant do not result in any soluble protein) [Turner 2002]; Q55E (the mutation within the active site of cocE results in a 2fold improvement in KM, but a 14fold loss of kcat) [Turner 2002]; S117A (mutation results in more than 1500fold decrease in kcat, crystal structures of the S117A and Y44F mutants of cocE. The first urea unfolding transition in the S117A mutant is shifted from 0.5 to 1.3 M urea compared to the wild-type, while the second transition, although broader, has a similar transition point) [Turner 2002]; W151A (mutant catalyzed the hydrolysis of cocaine with a 78fold lower kcat and 80fold higher KM) [Turner 2002]; W166A (mutant has a 29fold lower kcat, and a 6fold increased KM) [Turner 2002]; Y44F (mutation results in more than 1500fold decrease in kcat, crystal structures of the S117A and Y44F mutants of cocE. The urea unfolding curve of the Y44F mutant is very similar to the wild-type, and has almost identical transition points) [Turner 2002]; G173Q (kcat and Km-value for cocaine is similar to wild-type value, half-life is increased 7fold compared to wild-type enzyme) [Gao 2009]; computational-experimental effort yields a CocE variant with a 30-fold increase in plasma half-life both in vitro and in vivo [Gao 2009]; T172R (kcat and Km-value for cocaine is similar to wild-type value, half-life is increased 7fold compared to wild-type enzyme) [Gao 2009]; T172R/G173Q (kcat and Km-value for cocaine is similar to wild-type value, half-life is increased 30fold compared to wild-type enzyme) [Gao 2009]; T172R/G173Q (mutant enzyme with increased half-life) [Collins 2009]; L169K/G173Q (highly thermostable mutant with a half-life of 2.9 days at 37°C) [Brim 2010]; G173Q/L169K (the mutant has a half-life of 370 min and 2.9 days at 37°C) [Narasimhan 2011]; G4C/S10C (the mutant shows about 4fold reduced catalytic efficiency compared to the wild type enzyme. The mutant retains almost all activity after 7 days of 37°C treatment) [Narasimhan 2011]
Variants in Rhodococcus sp.: T172R/G173Q (the mutant shows about 4fold reduced catalytic efficiency compared to the wild type enzyme. The mutant remains more than 90% active for longer than 40 days at 37°C, representing a more than 4700fold improvement over wild type. PEGylated mutant enzyme retains full in vitro enzymatic activity) [Narasimhan 2011]; G173Q (the mutant does not have any deleterious effects on the catalytic efficiency) [Narasimhan 2010]; L169K (the mutation significantly increases the stability of cocaine esterase over that of wild type enzyme (half-life at 37°C is 570 min). The mutant exhibits about 8fold increase in Km for cocaine compared to the wild type enzyme) [Narasimhan 2010]; T172R (the mutants shows about wild type thermal stability and decreased catalytic efficiency for cocaine) [Narasimhan 2010]; T172R/G173Q (the mutation extends half-life at 37°C up to 370 min (30fold improvement compared to the wild type stability) and leads to about 3fold decrease of catalytic efficiency for cocaine) [Narasimhan 2010]; T172R/G173Q/L169K (the mutant shows poor enzyme kinetics and does not display enhanced stabilization) [Narasimhan 2010]; T172R/G173Q (the mutant has an improved in vitro half-life of about 6 h at 37°C) [Fang 2014]; T172R/G173Q /G4C/S10C (the mutant shows improved catalytic efficiency against cocaine by about 20%) [Fang 2014]; T172R/G173Q/L196C/I301C (the mutant has not only considerably extended the in vitro half-life at 37°C to more than 100 days, but also significantly improved catalytic efficiency against cocaine by about 150%) [Fang 2014]; LMWP-S-S-T172R/G173Q (the mutant shows reduced catalytic efficiency compared to the wild type enzyme) [Lee 2012]; LMWP-T172R/G173Q (the mutant shows reduced catalytic efficiency compared to the wild type enzyme) [Lee 2012]; T172R/G173Q -LMWP (the mutant shows reduced catalytic efficiency compared to the wild type enzyme) [Lee 2012]; T172R/G173Q -YGRKKRRQRRR (the mutant shows reduced catalytic efficiency compared to the wild type enzyme) [Lee 2012]; YGRKKRRQRRR-T172R/G173Q (the mutant still maintains 52% of its cocaine-hydrolyzing efficiency even after incubation at 37°C for 24 h) [Lee 2012]
Subunits in Rhodococcus sp.: monomer 1 * 62128, calculated from sequence [Bresler 2000]; homodimer (x-ray crystallography) [Narasimhan 2011, Fang 2014]; x * 65000, SDS-PAGE [Brim 2012]; x * 70000, SDS-PAGE [Lee 2012]
Molecular weight in Rhodococcus sp.: 62128 1 * 62128, calculated from sequence [Bresler 2000]; 65000 gel filtration [Bresler 2000]; 127000 Da [Narasimhan 2011]; 65000 Da (x * 65000, SDS-PAGE) [Brim 2012]; 70000 Da (x * 70000, SDS-PAGE) [Lee 2012]
pH optimum in Rhodococcus sp.: 9 [Turner 2002]; 7.4 (assay at) [Gao 2009]
pH range in Rhodococcus sp.: 7.8-10.5 (pH 7.8: about 50% of maximal activity, pH 10.0: about 50% of maximal activity) [Turner 2002]
Temperature optimum in Rhodococcus sp.: 37 °C (assay at) [Gao 2009]; 30 assay at [Bresler 2000]
Thermal stability in Rhodococcus sp.: 37 °C (half-life: 11 min (wild-type enzyme), 78 min (mutant enzyme T172R), 75 min (mutant enzyme G173Q), 305 min (mutant enzyme T172R/G173Q)) [Gao 2009]; 37 °C (the wild type enzyme shows 10.8% residual activity after 24 h at 37°C, mutant enzyme L169K/G173Q shows 77.5% residual activity after 24 h at 37°C) [Brim 2010]; 37 °C (the wild type enzyme has a half-life of 12.2 min at 37°C) [Narasimhan 2011, Narasimhan 2010]; 37 °C (the in vitro half-life at 37°C is about 13.7 min) [Lee 2012]
Organic solvents in Rhodococcus sp.: urea (urea denaturation studies of cocE by fluorescence and circular dichroism show two unfolding transitions (0.5-0.6 M and 3.2-3.7 M urea), with the first transition likely representing pertubation of the active site) [Turner 2002]
Crystal structure in Rhodococcus sp.: crystal structures of the S117A and Y44F mutants of cocE [Turner 2002]; te crystal structure of cocE, solved by multiple anomalous dispersion methods, reveals that cocE is a serine esterase composed of three domains: (1.) a canonical alpha/beta hydrolase fold (2.) an alpha-helical domain that caps the active site and (3.) a jelly-roll-like beta-domain that interacts extensively with the other two domains. The active site is identified within the interface of all three domains by analysis of the crystal structures of transition state analog adduct and product complexes, which are refined at 1.58 A and 1.63 A resolution, respectively [Larsen 2002]; mutant enzyme L169K/G173Q, hanging drop vapor diffusion method, using 1.7 M ammonium sulfate, 10 mM Tris-HCl, pH 7.3, and 25 mM NaCl [Brim 2010]; hanging drop vapor diffusion method, using 20% (w/v) PEG 3350, 100 mM 2-(N-morpholino)-ethane sulfonic acid, pH 6.0, and 1 M NaCl [Narasimhan 2011]; hanging drop vapor diffusion method, using 0.1 M phosphate-citrate (pH 4.2), 1.6 M sodium dihydrogen phosphate, and 0.4 M dipotassium hydrogen phosphate [Fang 2014]
Cloning in Rhodococcus sp.: the cocE coding sequence was subcloned into the pCFX1 expression plasmid and expressed in Escherichia coli. sequence comparison suggests that cocE encodes a serine esterase [Bresler 2000]; expressed in Escherichia coli BL-21 Gold (DE3) cells [Narasimhan 2011, Narasimhan 2010]; expressed in Escherichia coli BL21(DE3) cells [Fang 2014]; expressed in Escherichia coli B834 (DE3) cells [Brim 2012]; expressed in Escherichia coli BL21 Star (DE3) cells [Lee 2012]
Purification in Rhodococcus sp.: recombinant enzyme [Bresler 2000]; Talon metal chelate column chromatography and Q-Sepharose column chromatography [Narasimhan 2011]; Talon metal chelate affinity column chromatography and Q-Sepharose column chromatography [Narasimhan 2010]; HisPur cobalt resin column chromatography [Fang 2014]; Q-Sepharose column chromatography and phenyl Sepharose column chromatography [Brim 2012]; Talon metal affinity column chromatography and Q-Sepharose column chromatography [Lee 2012]
Application in Rhodococcus sp.: medicine (the high catalytic proficiency, lack of observable product inhibition, and ability to hydrolyze both cocaine and cocaethylene make cocE an attractive candidate for rapid cocaine detoxification in an emergency setting) [Turner 2002]; medicine (because of the high catalytic proficiency of cocE, it is an attractive candidate for novel protein-based therapies for cocaine overdose) [Larsen 2002]; medicine (CocE produces robust protection and reversal of cocaine toxicity and provides in vivo evidence for the therapeutic potential of CocE in the treatment of acute cocaine toxicity. Repeated use of CocE may gradually reduce the effectiveness of CocE as a protection or rescue treatment due to the production of anti-CocE antibodies) [Ko 2009]; medicine (enhancing cocaine metabolism by administration of cocaine esterase (CocE) is a promising treatment strategy for cocaine overdose and addiction, because CocE is the most efficient native enzyme for metabolizing the naturally occurring cocaine. A major obstacle to the clinical application of CocE is the thermoinstability of native CocE with a half-life of only a few min at physiological temperature. Computational-experimental effort yields a CocE variant with a 30fold increase in plasma half-life both in vitro and in vivo) [Gao 2009]; medicine (a series of experiments demonstrates the capacity of the longer acting mutant, CocE T172R/G173Q, to provide a long-lasting protection against cocaine-induced convulsion and lethality, and a dose-dependent and selective inhibition the ongoing self-administration of cocaine in rats. Potential usefulness of a suitable, stable, and long-acting form of CocE as a pharmacotherapy for cocaine abuse in humans) [Collins 2009]; medicine (the wild type cocaine esterase cannot be used as a pharmacotherapy for cocaine abuse because of its 13.7-min half-life at 37°C) [Brim 2010]; medicine (cocaine esterase is used to accelerate the removal of systemic cocaine and to prevent cocaine-induced lethality) [Narasimhan 2010]
Names used in Rhodococcus sp.: cocE [Turner 2002, Larsen 2002, Ko 2009, Gao 2009, Bresler 2000, Liu 2003, Collins 2009, Brim 2010, Narasimhan 2011, Narasimhan 2010, Fang 2014, Brim 2012, Lee 2012]
KM (mM) in Rhodococcus sp.: 1.33 cocaine pH 7.5, 30°C [Bresler 2000]
Specific activity (µmol/min/mg) in Rhodococcus sp.: 43.92 [Bresler 2000]
pH Optimum in Rhodococcus sp.: 7.5 assay at [Bresler 2000]

Protein in Homo sapiens: CES2 (O00748) [Pindel 1997, Kim 2018]; studied in [Zheng 2010, Yang 2010, Xue 2011]
Natural substrates and products in Homo sapiens: cocaine + H2O -> ecgonine methyl ester + benzoate (hCE-2 exhibits different drug ester substrate specificity from the human liver carboxylesterase hCE-1, which hydrolyzes the methyl ester of cocaine. hCE-2 may play an important role in the degradation of cocaine and heroin in human tissues) [Pindel 1997]; 6-monoacetylmorphine + H2O -> morphine + acetate [Kim 2018]; heroin + H2O -> 6-monoacetylmorphine + acetate [Kim 2018]; heroin hydrolysis to 6-MAM and morphine is accelerated by cholinesterases, including acetylcholinesterase (AChE, EC 3.1.1.7) and/or butyrylcholinesterase (BChE, EC 3.1.1.8) [Kim 2018]
Substrates and products in Homo sapiens: 4-methylumbelliferyl acetate + H2O -> 4-methylumbelliferone + acetate (hCE-2 has higher catalytic efficiency for hydrolysis than hCE-1) [Pindel 1997]; 6-monoacetylmorphine + H2O -> morphine + acetate (hCE-2 has higher catalytic efficiency for hydrolysis than hCE-1) [Pindel 1997]; cocaine + H2O -> ecgonine methyl ester + benzoate (hCE-2 exhibits different drug ester substrate specificity from the human liver carboxylesterase hCE-1, which hydrolyzes the methyl ester of cocaine) [Pindel 1997]; heroin + H2O -> 6-monoacetylmorphine + acetate (hCE-2 has higher catalytic efficiency for hydrolysis than hCE-1) [Pindel 1997]; (-)-cocaine + H2O -> benzoic acid + methyl-(1R,2R,3S,5S)-3-hydroxy-8-methyl-8-azabicyclo[3.2.1]-octane-2-carboxylate (product: i.e. ecgonine methyl ester) [Zheng 2010, Yang 2010]; (-)-cocaine + H2O -> benzoic acid + methyl (1R,2R,3S,5S)-3-hydroxy-8-methyl-8-azabicyclo[3.2.1]-octane-2-carboxylate (product: i.e. ecgonine methyl ester) [Xue 2011]; (-)-cocaine + H2O -> ecgonine methyl ester + benzoate [Kim 2018]; the enzyme activity for converting 6-monoacetylmorphine to morphine is much lower than that for converting heroin to 6-monoacetylmorphine. Substrate specificities compared to acetylcholinesterase (EC 3.1.1.7) and butyrylcholinesterase (EC 3.1.1.8) [Kim 2018]
Inhibitors (-) in Homo sapiens: eserine (hCE-2 shows greater inhibition by eserine thann hCE-1) [Pindel 1997]; potential inhibitory activity of heroin or 6-monoacetylmorphine against CocH1-catalyzed hydrolysis of another substrate like (-)-cocaine [Kim 2018]
Ki in Homo sapiens: 0.0001 mM for eserine [Pindel 1997]; inhibition kinetics, kinetic modelling, overview [Kim 2018]
KM in Homo sapiens: 0.13 mM for 6-monoacetylmorphine (pH 7.4, 37°C) [Pindel 1997]; 0.15 mM for 4-yethylumbelliferyl acetate (pH 7.4, 37°C) [Pindel 1997]; 0.39 mM for cocaine (pH 7.4, 37°C) [Pindel 1997]; 6.8 mM for heroin (pH 7.4, 37°C) [Pindel 1997]; 0.0031 mM for (-)-cocaine (mutant enzyme A199S/S287G/A328W/Y332G, at 25°C, in 0.1 M potassium phosphate, pH 7.5) [Yang 2010]; 0.0045 mM for (-)-cocaine (wild type enzyme, at 25°C, in 0.1 M potassium phosphate, pH 7.5) [Yang 2010]; 0.0011 mM for (-)-cocaine (mutant enzyme A199S/F227A/S287G/A328W/E441D, pH not specified in the publication, at 25°C) [Xue 2011]; 0.0031 mM for (-)-cocaine (mutant enzyme A199S/S287G/A328W/Y332G, pH not specified in the publication, at 25°C) [Xue 2011]; 0.0035 mM for (-)-cocaine (mutant enzyme A199S/F227A/S287G/A328W/Y332G/E441D, pH not specified in the publication, at 25°C) [Xue 2011]; 0.0045 mM for (-)-cocaine (wild type enzyme, pH not specified in the publication, at 25°C) [Xue 2011]; 0.0031 mM for (-)-cocaine (recombinant enzyme, pH 7.4, 37°C) [Kim 2018]; 0.245 mM for heroin (recombinant enzyme, pH 7.4, 37°C) [Kim 2018]; 0.292 mM for 6-monoacetylmorphine (recombinant enzyme, pH 7.4, 37°C) [Kim 2018]
kcat in Homo sapiens: 0.068 s-1 for (-)-cocaine (wild type enzyme, at 25°C, in 0.1 M potassium phosphate, pH 7.5) [Yang 2010]; 51 s-1 for (-)-cocaine (mutant enzyme A199S/S287G/A328W/Y332G, at 25°C, in 0.1 M potassium phosphate, pH 7.5) [Yang 2010]; 0.002 s-1 for (-)-cocaine (wild type enzyme, pH not specified in the publication, at 25°C) [Xue 2011]; 28.83 s-1 for (-)-cocaine (mutant enzyme A199S/F227A/S287G/A328W/E441D, pH not specified in the publication, at 25°C) [Xue 2011]; 51 s-1 for (-)-cocaine (mutant enzyme A199S/S287G/A328W/Y332G, pH not specified in the publication, at 25°C) [Xue 2011]; 73.83 s-1 for (-)-cocaine (mutant enzyme A199S/F227A/S287G/A328W/Y332G/E441D, pH not specified in the publication, at 25°C) [Xue 2011]; 0.0037 s-1 for 6-monoacetylmorphine (recombinant enzyme, pH 7.4, 37°C) [Kim 2018]; 35.8 s-1 for heroin (recombinant enzyme, pH 7.4, 37°C) [Kim 2018]; 51 s-1 for (-)-cocaine (recombinant enzyme, pH 7.4, 37°C) [Kim 2018]
kcat/KM in Homo sapiens: 15.17 mM-1 s-1 for (-)-cocaine (wild type enzyme, pH not specified in the publication, at 25°C) [Zheng 2010, Xue 2011]; 141.7 mM-1 s-1 for (-)-cocaine (mutant enzyme A328W/Y332A, pH not specified in the publication, at 25°C) [Zheng 2010]; 233.3 mM-1 s-1 for (-)-cocaine (mutant enzyme A328W/Y332G, pH not specified in the publication, at 25°C) [Zheng 2010]; 516.7 mM-1 s-1 for (-)-cocaine (mutant enzyme F227A/S287G/A328W/Y332M, pH not specified in the publication, at 25°C) [Zheng 2010]; 16500 mM-1 s-1 for (-)-cocaine (mutant enzyme A199S/S287G/A328W/Y332G, pH not specified in the publication, at 25°C) [Zheng 2010, Xue 2011]; 16670 mM-1 s-1 for (-)-cocaine (mutant enzyme A199S/F227L/S287G/A328W/Y332G, pH not specified in the publication, at 25°C) [Zheng 2010]; 18330 mM-1 s-1 for (-)-cocaine (mutant enzyme A199S/F227I/S287G/A328W/Y332G, pH not specified in the publication, at 25°C) [Zheng 2010]; 23330 mM-1 s-1 for (-)-cocaine (mutant enzyme A199S/F227V/S287G/A328W/Y332G, pH not specified in the publication, at 25°C) [Zheng 2010]; 30000 mM-1 s-1 for (-)-cocaine (mutant enzyme A199S/F227A/S287G/A328W/Y332G, pH not specified in the publication, at 25°C) [Zheng 2010]; 15.17 mM-1 s-1 for (-)-cocaine (wild type enzyme, at 25°C, in 0.1 M potassium phosphate, pH 7.5) [Yang 2010]; 16500 mM-1 s-1 for (-)-cocaine (mutant enzyme A199S/S287G/A328W/Y332G, at 25°C, in 0.1 M potassium phosphate, pH 7.5) [Yang 2010]; 21670 mM-1 s-1 for (-)-cocaine (mutant enzyme A199S/F227A/S287G/A328W/Y332G/E441D, pH not specified in the publication, at 25°C) [Xue 2011]; 26670 mM-1 s-1 for (-)-cocaine (mutant enzyme A199S/F227A/S287G/A328W/E441D, pH not specified in the publication, at 25°C) [Xue 2011]; 0.0005 mM-1 s-1 for 6-monoacetylmorphine (recombinant enzyme, pH 7.4, 37°C) [Kim 2018]; 0.013 mM-1 s-1 for heroin (recombinant enzyme, pH 7.4, 37°C) [Kim 2018]; 16452 mM-1 s-1 for (-)-cocaine (recombinant enzyme, pH 7.4, 37°C) [Kim 2018]
Function in Homo sapiens: enzyme structure homology modelling, molecular dynamics simulations on the structures of enzyme-substrate complexes using the crystal structures of AChE (PDB ID 1B41), and BChE (PDB IDs 2XQF and 1P0P), molecular docking, overview. The positively charged amino-group of the substrates (heroin and 6-monoacetylmorphine) is placed in the choline-binding site near Trp82 in BChE and CocH1 or Trp86 in AChE. The binding models of heroin and 6-monoacetylmorphine in the corresponding enzyme-substrate complexes are optimized by performing the energy minimization [Kim 2018]
Source tissue in Homo sapiens: liver [Pindel 1997]; blood plasma [Xue 2011]
Post-translational modification in Homo sapiens: glycoprotein (high mannose type) [Pindel 1997]
Variants in Homo sapiens: A199S/F227A/S287G/A328W/Y332G (the mutant has a 2020fold improved catalytic efficiency against (-)-cocaine compared to the wild type enzyme) [Zheng 2010]; A199S/F227A/S287G/A328W/Y332G/F329V (the mutant has a 121fold improved catalytic efficiency against (-)-cocaine compared to the wild type enzyme) [Zheng 2010]; A199S/F227I/S287G/A328W/Y332G (the mutant has a 1170fold improved catalytic efficiency against (-)-cocaine compared to the wild type enzyme) [Zheng 2010]; A199S/F227L/S287G/A328W/Y332G (the mutant has a 1130fold improved catalytic efficiency against (-)-cocaine compared to the wild type enzyme) [Zheng 2010]; A199S/F227V/S287G/A328W/Y332G (the mutant has a 1490fold improved catalytic efficiency against (-)-cocaine compared to the wild type enzyme) [Zheng 2010]; A199S/S287G/A328W/Y332G (the mutant has a 1080fold improved catalytic efficiency against (-)-cocaine compared to the wild type enzyme) [Zheng 2010]; A199S/S287G/A328W/Y332G/L286I (the mutant has a 242fold improved catalytic efficiency against (-)-cocaine compared to the wild type enzyme) [Zheng 2010]; A328W/Y332A (the mutant has a 9.4fold improved catalytic efficiency against (-)-cocaine compared to the wild type enzyme) [Zheng 2010]; A328W/Y332G (the mutant has a 15fold improved catalytic efficiency against (-)-cocaine compared to the wild type enzyme) [Zheng 2010]; F227A/S287G/A328W/Y332M (the mutant has a 34fold improved catalytic efficiency against (-)-cocaine compared to the wild type enzyme) [Zheng 2010]; A199S/S287G/A328W/Y332G (the mutant shows high activity towards (-)-cocaine with about 1080fold (un-fused) and 100fold (when fused with human serum albumin) improved catalytic efficiency compared to the wild type enzyme and also leads to a decrease in catalytic efficiency with acetylthiocholine and butyrylthiocholine) [Yang 2010]; A199S/F227A/S287G/A328W/E441D (the mutant shows 1730fold improved (-)-cocaine-hydrolyzing activity compared to the wild type enzyme) [Xue 2011]; A199S/F227A/S287G/A328W/Y332G/E441D (the mutant shows 1390fold improved (-)-cocaine-hydrolyzing activity compared to the wild type enzyme) [Xue 2011]; A199S/S287G/A328W/Y332G (the mutant shows 1080fold improved (-)-cocaine-hydrolyzing activity compared to the wild type enzyme) [Xue 2011]
Subunits in Homo sapiens: monomer (1 * 60000, SDS-PAGE) [Pindel 1997]
Molecular weight in Homo sapiens: 60000 Da (1 * 60000, SDS-PAGE) [Pindel 1997]; 80000 Da (gel filtration) [Pindel 1997]
pH optimum in Homo sapiens: 7.4 (assay at) [Kim 2018]
Temperature optimum in Homo sapiens: 37 °C (assay at) [Kim 2018]
pI in Homo sapiens: 4.9 (isoelectric focusing) [Pindel 1997]
Cloning in Homo sapiens: expressed in HEK-293T/17 cells [Zheng 2010]; wild type and mutant enzymes are expressed in HEK-293T/17 cells [Xue 2011]; enzyme CocH1, the A199S/F227A/S287G/A328W mutant of human BChE (EC 3.1.1.8) containing C-terminal human serum albumin (HSA) is generated and cloned in to pCMV-MCS and expressed in CHO-S cells [Kim 2018]
Purification in Homo sapiens: QFF resin anion-exchange chromatography and Hypatite C column chromatography [Xue 2011]
Names used in Homo sapiens: hCE-2 [Pindel 1997]; BChE [Zheng 2010, Yang 2010, Xue 2011]; butyrylcholinesterase [Zheng 2010, Yang 2010, Xue 2011]; 6-MAM hydrolyse [Kim 2018]; cocaine hydrolase [Kim 2018]; CocH1 [Kim 2018]; heroin hydrolyse [Kim 2018]

References:
[Pindel 1997] Pindel, E.V.; Kedishvili, N.Y.; Abraham, T.L.; Brzezinski, M.R.; Zhang, J.; Dean, R.A.; Bosron, W.F. Purification and cloning of a broad substrate specificity human liver carboxylesterase that catalyzes the hydrolysis of cocaine and heroin (1997), J. Biol. Chem., 272, 14769-14775.
[Turner 2002] Turner, J.M.; Larsen, N.A.; Basran, A.; Barbas, C.F., 3rd; Bruce, N.C.; Wilson, I.A.; Lerner, R.A. Biochemical characterization and structural analysis of a highly proficient cocaine esterase (2002), Biochemistry, 41, 12297-12307.
[Larsen 2002] Larsen, N.A.; Turner, J.M.; Stevens, J.; Rosser, S.J.; Basran, A.; Lerner, R.A.; Bruce, N.C.; Wilson, I.A. Crystal structure of a bacterial cocaine esterase (2002), Nat. Struct. Biol., 9, 17-21.
[Ko 2009] Ko, M.C.; Narasimhan, D.; Berlin, A.A.; Lukacs, N.W.; Sunahara, R.K.; Woods, J.H. Effects of cocaine esterase following its repeated administration with cocaine in mice (2009), Drug Alcohol Depend., 101, 202-209.
[Gao 2009] Gao, D.; Narasimhan, D.L.; Macdonald, J.; Brim, R.; Ko, M.C.; Landry, D.W.; Woods, J.H.; Sunahara, R.K.; Zhan, C.G. Thermostable variants of cocaine esterase for long-time protection against cocaine toxicity (2009), Mol. Pharmacol., 75, 318-323.
[Bresler 2000] Bresler, M.M.; Rosser, S.J.; Basran, A.; Bruce, N.C. Gene cloning and nucleotide sequencing and properties of a cocaine esterase from Rhodococcus sp. strain MB1 (2000), Appl. Environ. Microbiol., 66, 904-908.
[Liu 2003] Liu, J.; Hamza, A.; Zhan, C.G. Fundamental reaction mechanism and free energy profile for (-)-cocaine hydrolysis catalyzed by cocaine esterase (2003), J. Am. Chem. Soc., 131, 11964-11975.
[Collins 2009] Collins, G.T.; Brim, R.L.; Narasimhan, D.; Ko, M.C.; Sunahara, R.K. Zhan. C.G.; Woods. J.H.: Cocaine esterase prevents cocaine-induced toxicity and the ongoing intravenous self-administration of cocaine in rats (2009), J. Pharmacol. Exp. Ther., 331, 445-455.
[Zheng 2010] Zheng, F.; Yang, W.; Xue, L.; Hou, S.; Liu, J.; Zhan, C. Design of high-activity mutants of human butyrylcholinesterase against (-)-cocaine: Structural and energetic factors affecting the catalytic efficiency (2010), Biochemistry, 49, 9113-9119.
[Yang 2010] Yang, W.; Xue, L.; Fang, L.; Chen, X.; Zhan, C. Characterization of a high-activity mutant of human butyrylcholinesterase against (-)-cocaine (2010), Chem. Biol. Interact., 187, 148-152.
[Brim 2010] Brim, R.L.; Nance, M.R.; Youngstrom, D.W.; Narasimhan, D.; Zhan, C.G.; Tesmer, J.J.; Sunahara, R.K.; Woods, J.H. A thermally stable form of bacterial cocaine esterase: a potential therapeutic agent for treatment of cocaine abuse (2010), Mol. Pharmacol., 77, 593-600.
[Xue 2011] Xue, L.; Ko, M.; Tong, M.; Yang, W.; Hou, S.; Fang, L.; Liu, J.; Zheng, F.; Woods, J.; Tai, H.; Zhan, C. Design, preparation, and characterization of high-activity mutants of human butyrylcholinesterase specific for detoxification of cocaine (2011), Mol. Pharmacol., 79, 290-297.
[Narasimhan 2011] Narasimhan, D.; Collins, G.T.; Nance, M.R.; Nichols, J.; Edwald, E.; Chan, J.; Ko, M.C.; Woods, J.H.; Tesmer, J.J.; Sunahara, R.K. Subunit stabilization and pegylation of cocaine esterase improves in vivo residence time (2011), Mol. Pharmacol., 80, 1056-1065.
[Narasimhan 2010] Narasimhan, D.; Nance, M.; Gao, D.; Ko, M.; MacDonald, J.; Tamburi, P.; Yoon, D.; Landry, D.; Woods, J.; Zhan, C.; Tesmer, J.; Sunahara, R. Structural analysis of thermostabilizing mutations of cocaine esterase (2010), Protein Eng., 23, 537-547.
[Fang 2014] Fang, L.; Chow, K.M.; Hou, S.; Xue, L.; Chen, X.; Rodgers, D.W.; Zheng, F.; Zhan, C.G. Rational design, preparation, and characterization of a therapeutic enzyme mutant with improved stability and function for cocaine detoxification (2014), ACS Chem. Biol., 9, 1764-1772.
[Brim 2012] Brim, R.; Noon, K.; Collins, G.; Stein, A.; Nichols, J.; Narasimhan, D.; Ko, M.; Woods, J.; Sunahara, R. The fate of bacterial cocaine esterase (CocE): An in vivo study of CocE-mediated cocaine hydrolysis, CocE pharmacokinetics, and CocE elimination (2012), J. Pharmacol. Exp. Ther., 340, 83-95.
[Lee 2012] Lee, T.Y.; Park, Y.S.; Garcia, G.A.; Sunahara, R.K.; Woods, J.H.; Yang, V.C. Cell permeable cocaine esterases constructed by chemical conjugation and genetic recombination (2012), Mol. Pharm., 9, 1361-1373.
[Kim 2018] Kim, K.; Yao, J.; Jin, Z.; Zheng, F.; Zhan, C.G. Kinetic characterization of cholinesterases and a therapeutically valuable cocaine hydrolase for their catalytic activities against heroin and its metabolite 6-monoacetylmorphine (2018), Chem. Biol. Interact., 293, 107-114 .